Target: SRSF3
Organism: Homo sapiens
Identifier: P84103
Protein name: Serine/arginine-rich splicing factor 3

Regulation collected from pathway and interaction resources:
SRPK1 (SRSF protein kinase 1) acts on SRSF3 [HINT, HPRD, InnateDB, PhosphoPoint; PMID 23602568, 33961781, 10390541, 8208298]
SREK1 (Splicing regulatory glutamine/lysine-rich protein 1) activates SRSF3 [HPRD, Wang; PMID 10757789, 11991645, 14559993]
PPM1G (Protein phosphatase 1G) inhibits SRSF3 [SIGNOR; PMID 34290239]
Signalling regulators without a cited paper, each acts on SRSF3: AKT1 [PhosphoSite]
Signalling regulators without a cited paper, each activates SRSF3: DDX19B+GLE1+NDC1+NUP107+NUP133+NUP155+NUP160+NUP188+NUP205+NUP210+NUP214+NUP35+NUP37+NUP43+NUP54+NUP58+NUP62+NUP85+NUP88+NUP93+POM121+RANBP2+SEH1L [KEGG-MEDICUS]
AR (Androgen receptor) regulates transcription of SRSF3 [HTRIdb; PMID 20610535]
CTNNB1 (Catenin beta-1) induces transcription of SRSF3 [TFactS; PMID 18952824]
FOXP3 (Forkhead box protein P3) regulates transcription of SRSF3 [HTRIdb; PMID 20554955]
TP73 (Tumor protein p73) regulates transcription of SRSF3 [HTRIdb; PMID 21245298]
Phosphorylation at Ser122 by AKT1 [PhosphoSite]
Phosphorylation at Ser128 by AKT1 [PhosphoSite]
Phosphorylation at Ser130 by AKT1 [PhosphoSite]
Phosphorylation at Ser138 by AKT1 [PhosphoSite]
Phosphorylation at Ser140 by AKT1 [PhosphoSite]
Binding partners, no direction known: CHD1 [HPRD, SPIKE; PMID 12890497, 16713569]; CLK1 [HINT, HuRI, SPIKE; PMID 12890497, 33961781, 16713569]; CLK2 [HINT, HuRI, IntAct; PMID 33961781, 32296183]; CLK3 [HINT, HuRI, IntAct; PMID 33961781, 32296183]; EXOSC6 [HPRD, SPIKE; PMID 15231747, 16713569]; GEMIN2 [HPRD, SPIKE; PMID 9447963, 16713569]; HMGB1 [HINT, IntAct; PMID 31694235]; HNRNPK [HPRD, HuRI, SPIKE; PMID 10809782, 16713569]; PCBP1 [HINT, HPRD, SPIKE; PMID 35102251, 16713569]; PCBP2 [DOMINO, HPRD, Lit-BM-17, SPIKE; PMID 17183366]; PRPF38A [IntAct, Lit-BM-17; PMID 22365833, 27173435]; RBM7 [HPRD, Lit-BM-17; PMID 12634307]; SCAF11 [HPRD, SPIKE; PMID 9447963, 16713569]; SRPK2 [HINT, InnateDB; PMID 23602568, 33961781, 9472028]; U2AF1 [HINT, HuRI, IntAct; PMID 18559666, 32296183]; YWHAB [HPRD, SPIKE; PMID 15324660, 17145710]; YWHAG [HPRD, SPIKE; PMID 15324660, 17145710]; YWHAQ [HPRD, SPIKE; PMID 15324660, 17145710, 17353931]; ZEB2 [HPRD, SPIKE; PMID 9447963, 16713569]

Intercellular roles and location: intracellular